F11 (Homo sapiens): relations recorded in Comparative Toxicogenomics Database
Pathway Commons computed the links between genes from records about chemicals. Many just mean that two genes share a chemical or a treatment in the cited papers.

F11 has its expression controlled by NOG [PMID 27188386].
F11 has its state changed by ABCG2 [PMID 23896426, 37660740]; ESR1 [PMID 23896426, 31689473]; GCLC [PMID 23896426]; MT1A [PMID 22995156, 23896426]; MT2A [PMID 20303360, 21328412, 23896426]; SLC11A2 [PMID 12388109, 22562489, 23896426, 28904291]; SLC39A14 [PMID 23896426, 28904291]; SLC39A8 [PMID 22345571, 23896426, 26102734, 34822840]; SLC47A1 [PMID 23896426, 27871888]; SLC47A2 [PMID 23896426, 27871888]; TNF [PMID 22345571, 23896426]; TRPM7 [PMID 23896426, 32080757]; TRPV5 [PMID 23896426, 23968883]; TRPV6 [PMID 21146870, 23896426, 23968883].
F11 is affected by 17beta-estradiol [PMID 20106945]; 2,3,7,8-tetrachlorodibenzodioxine [PMID 11489354, 20106945, 21632981, 26238291]; EC 3.4.15.1 (peptidyl-dipeptidase A) inhibitor [PMID 6383834]; N-Nitrosopyrrolidine [PMID 32234424]; O-methyleugenol [PMID 32234424]; aflatoxin B1 [PMID 20106945, 27153756]; benzo[a]pyrene [PMID 19770486, 22316170, 26238291, 27901495, 32234424]; bisphenol A [PMID 30903817, 31601247, 32145629]; butanal [PMID 26079696]; cadmium atom [PMID 24376830]; copper(II) sulfate [PMID 19549813]; cyclosporin A [PMID 19770486, 20106945, 23830897, 25562108]; dicrotophos [PMID 28302478]; dorsomorphin [PMID 27188386]; kaolin [PMID 6604052]; paracetamol [PMID 27761495, 29067470]; perfluorononanoic acid [PMID 32588087]; perfluorooctane-1-sulfonic acid [PMID 20936131, 27153767, 32588087]; perfluorooctanoic acid [PMID 25868421]; raloxifene hydrochloride [PMID 16359964]; sodium arsenite [PMID 28589171, 29301061]; titanium dioxide [PMID 34973136]; tris(2-butoxyethyl) phosphate [PMID 29024780]; urethane [PMID 28818685]; valproic acid [PMID 24535564, 29154799].
F11 is affected by vorinostat [PMID 27188386].